Candidate Homo sapiens genes, from OCR of the figure and alias matching: KISS1, IHH, MICE

Caption: Kisspeptin and Neurokinin B Pathway Deficiencies and Resulting Phenotypes in Mice and Men. Neurokinin B (NKB) is hypothesized to regulate kisspeptin (Kiss1) release which in turn stimulates gonadotropin-releasing hormone (GnRH) release and normal reproductive function (left panel). It remains unclear at this time whether NKB might also directly regulate GnRH release (dotted line). NKB pathway deficiency (middle panel) is hypothesized to cause a decrease in Kiss1 and subsequently GnRH release resulting in idiopathic hypogonadotropic hypogonadism (IHH) with a subset of patients “reversing” later in life; NKB pathway deficient mice are subfertile. In contrast Kiss1 pathway deficiencies appear to result in a more dramatic decrease in GnRH release causing life-long IHH in humans and complete infertility in mice.
Paper: Utilizing Genetic Models of Idiopathic Hypogonadotropic Hypogonadism in Mice and Men to Understand Mechanism of Disease. Margaret F. Lippincott, et al. Exp Physiol. ;98(11):10.1113/expphysiol.2013.071910. PMC3808847, F1
Pathway figure: Kisspeptin and Neurokinin B Pathway Deficiencies and Resulting Phenotypes in Mice and Men
